Pathway: lipoprotein biosynthesis (diacylglyceryl transfer)
Organism: Erythrobacter litoralis (strain HTCC2594)

Class: Protein modification

Member: Phosphatidylglycerol--prolipoprotein diacylglyceryl transferase, gene lgt (ELI_11815), UniProt Q2N786, EC 2.5.1.145
  L-cysteinyl-[prolipoprotein] + a 1,2-diacyl-sn-glycero-3-phospho-(1'-sn-glycerol) = an S-1,2-diacyl-sn-glyceryl-L-cysteinyl-[prolipoprotein] + sn-glycerol 1-phosphate + H(+) [RHEA:56712]
  Location: Cell inner membrane; Multi-pass membrane protein
  Function: Catalyzes the transfer of the diacylglyceryl group from phosphatidylglycerol to the sulfhydryl group of the N-terminal cysteine of a prolipoprotein, the first step in the formation of mature lipoproteins.
  Evidence for the pathway: by sequence model
